Kinetic measurements of one enzymatic reaction
Oryctolagus cuniculus: phospholipase A2 (EC 3.1.1.4), PLA2G2A (P14422). Source: Inhibition of highly purified mammalian phospholipases A2 by non-steroidal anti-inflammatory agents. Modulation by calcium ions (PMID 7378071).
  - forward direction; tissue peritoneal polymorphonuclear leukocyte; inhibited by Meclofenamate sodium; cofactor Ca2+
  - forward direction; tissue peritoneal polymorphonuclear leukocyte; inhibited by Flufenamate sodium; cofactor Ca2+

Reaction: H2O + 1-Acyl-2-linoleoyl-sn-glycero-3-phosphoethanolamine <-> Linoleate + 1-Acyl-sn-glycero-3-phosphoethanolamine (SABIO-RK)